Pentose Phosphate Pathway in Pseudomonas putida
Subsystem of Taffi2014 - Extension of metabolic reconstruction of Pseudomonas putida KT2440 with aerobic pathway of PCBs degradation (BioModels MODEL1407250000), a genome-scale metabolic model of Pseudomonas putida. It holds 7 reactions and 6 genes.

1. Glucose-6-phosphate isomerase, EC 5.3.1.9
   D-Glucose 6-phosphate <-> beta-D-glucose 6-phosphate  (cytoplasm)
   Genes: PP_1808
   Evidence: PMID 12534463

2. phosphogluconate dehydrogenase, EC 1.1.1.44
   6-Phospho-D-gluconate + NADP+ -> CO2 + NADPH + D-Ribulose 5-phosphate  (cytoplasm)
   Genes: PP_4043
   Evidence: PMID 7076620, 4745434, 12534463

3. ribulose 5-phosphate 3-epimerase, EC 5.1.3.1
   D-Ribulose 5-phosphate <-> D-Xylulose 5-phosphate  (cytoplasm)
   Genes: PP_0415
   Evidence: PMID 12534463

4. transketolase, EC 2.2.1.1
   alpha-D-Ribose 5-phosphate + D-Xylulose 5-phosphate <-> Glyceraldehyde 3-phosphate + Sedoheptulose 7-phosphate  (cytoplasm)
   Genes: PP_4965
   Evidence: PMID 12534463

5. transaldolase, EC 2.2.1.2
   Glyceraldehyde 3-phosphate + Sedoheptulose 7-phosphate <-> D-Erythrose 4-phosphate + D-Fructose 6-phosphate  (cytoplasm)
   Genes: PP_2168
   Evidence: PMID 12534463

6. transketolase, EC 2.2.1.1
   D-Erythrose 4-phosphate + D-Xylulose 5-phosphate <-> D-Fructose 6-phosphate + Glyceraldehyde 3-phosphate  (cytoplasm)
   Genes: PP_4965
   Evidence: PMID 12534463

7. ribose-5-phosphate isomerase, EC 5.3.1.6
   alpha-D-Ribose 5-phosphate <-> D-Ribulose 5-phosphate  (cytoplasm)
   Genes: PP_5150
   Evidence: PMID 12534463